Hawkinsinuria (SMP0000190, PW000181)

Organism: Homo sapiens
Category: Metabolite Pathway / Disease

Summary:
Hawkinsinuria (4-Hydroxyphenylpyruvate Hydroxylase Deficiency) is an autosomal dominant disease caused by a mutation in the HPD gene which codes for 4-hydroxyphenylpyruvate dioxygenase. A deficiency in this enzyme results in accumulation of hawkinsin in urine and plasma; cis-4-hydroxycyclohexylacetic acid, trans-4-hydroxycyclohexylaceid, vanillactic acid, 4-hydroxyphenylpyruvic acid, pyroglutamic acid in urine; and L-tyrosine in plasma. Symptoms include ketosis, metabolic acidosis, swimming-pool odor, and mental retardation. Treatment includes a low-protein diet and vitamin C.

Reactions:
1. L-Tyrosine => Tyramine + Carbon dioxide; enzyme: Aromatic-L-amino-acid decarboxylase (DDC); EC 4.1.1.28; in Cytosol
2. Oxygen + Tyramine + Water => Homovanillin + Ammonia + Hydrogen peroxide; enzyme: Amiloride-sensitive amine oxidase [copper-containing] (AOC1); EC 1.4.3.22; in Cytosol
3. Homovanillin + NADP + Water => NADPH + p-Hydroxyphenylacetic acid; enzyme: Aldehyde dehydrogenase, dimeric NADP-preferring (ALDH3A1); EC 1.2.1.5; in Cytosol
4. Water + Homovanillin + NAD => Homovanillic acid + Hydrogen Ion + NADH; enzyme: Aldehyde dehydrogenase, dimeric NADP-preferring (ALDH3A1); EC 1.2.1.5; in Cytoplasm
5. Oxygen + Tyramine + Water => Homovanillin + Ammonia + Hydrogen peroxide; enzyme: Amine oxidase [flavin-containing] A (MAOA); EC 1.4.3.4; in Cytosol
6. Oxygen + Tyramine => Water + Dopamine; enzyme: Tyrosinase (TYR); EC 1.14.18.1; in Cell Membrane
7. Oxygen + Dopamine + Water => 3,4-Dihydroxyphenylacetaldehyde + Ammonia + Hydrogen peroxide; enzyme: Amine oxidase [flavin-containing] A (MAOA); EC 1.4.3.4; in Mitochondrial Outer Membrane
8. Water + NAD + 3,4-Dihydroxyphenylacetaldehyde => Hydrogen Ion + 3,4-Dihydroxybenzeneacetic acid + NADH; enzyme: 3,4-Dihydroxyphenylacetaldehyde (HAAO); EC 1.13.11.6; in Cytoplasm
9. 3,4-Dihydroxybenzeneacetic acid + Guaiacol => Homovanillic acid + Pyrocatechol; enzyme: Catechol O-methyltransferase (COMT); EC 2.1.1.6; in Cytoplasm
10. Dopamine + Guaiacol => 3-Methoxytyramine + Pyrocatechol; enzyme: Catechol O-methyltransferase (COMT); EC 2.1.1.6; in Cytoplasm
11. 3-Methoxytyramine + Oxygen + Water => Ammonia + Hydrogen peroxide + Homovanillin; enzyme: Amine oxidase [flavin-containing] A (MAOA); EC 1.4.3.4; in Mitochondrial Outer Membrane
12. Oxygen + Ascorbic acid + Dopamine => Norepinephrine + Dehydroascorbic acid + Water; enzyme: Dopamine beta-hydroxylase (DBH); EC 1.14.17.1; in Cell Membrane
13. Norepinephrine + Oxygen + Water => Ammonia + Hydrogen peroxide + 3,4-Dihydroxymandelaldehyde; enzyme: Amine oxidase [flavin-containing] A (MAOA); EC 1.4.3.4; in Cytosol
14. NAD + 3,4-Dihydroxymandelaldehyde => 3,4-Dihydroxyphenylglycol + NADH; enzyme: Alcohol dehydrogenase 1A (ADH1A); EC 1.1.1.1; in Cytosol
15. 3,4-Dihydroxyphenylglycol + Guaiacol => Vanylglycol + Pyrocatechol; enzyme: Catechol O-methyltransferase (COMT); EC 2.1.1.6; in Cytosol
16. NAD + 3,4-Dihydroxymandelaldehyde + Water => 3,4-Dihydroxymandelic acid + Hydrogen Ion + NADH; enzyme: Aldehyde dehydrogenase, dimeric NADP-preferring (ALDH3A1); EC 1.2.1.5; in Cytosol
17. 3,4-Dihydroxymandelic acid + Guaiacol => Pyrocatechol + Vanillylmandelic acid; enzyme: Catechol O-methyltransferase (COMT); EC 2.1.1.6; in Cytosol
18. Norepinephrine + Guaiacol => Normetanephrine + Pyrocatechol; enzyme: Catechol O-methyltransferase (COMT); EC 2.1.1.6; in Cytosol
19. Oxygen + Normetanephrine + Water => Ammonia + Hydrogen peroxide + 3-Methoxy-4-hydroxyphenylglycolaldehyde; enzyme: Amine oxidase [flavin-containing] A (MAOA); EC 1.4.3.4; in Cytosol
20. NADP + 3-Methoxy-4-hydroxyphenylglycolaldehyde + Water => Vanillylmandelic acid + NADPH; enzyme: Aldehyde dehydrogenase, dimeric NADP-preferring (ALDH3A1); EC 1.2.1.5; in Cytosol
21. Norepinephrine + S-Adenosylmethionine => S-Adenosylhomocysteine + Epinephrine; enzyme: Phenylethanolamine N-methyltransferase (PNMT); EC 2.1.1.28; in Cytosol
22. Oxygen + Epinephrine + Water => Methylamine + Hydrogen peroxide + 3,4-Dihydroxymandelaldehyde; enzyme: Amine oxidase [flavin-containing] A (MAOA); EC 1.4.3.4; in Cytosol
23. Epinephrine + Guaiacol => Pyrocatechol + Metanephrine; enzyme: Catechol O-methyltransferase (COMT); EC 2.1.1.6; in Cytosol
24. Oxygen + Metanephrine + Water => Ammonia + Hydrogen peroxide + 3-Methoxy-4-hydroxyphenylglycolaldehyde; enzyme: Amine oxidase [flavin-containing] A (MAOA); EC 1.4.3.4; in Cytosol
25. Tyramine + Oxygen => Water + L-Dopa; enzyme: Tyrosinase (TYR); EC 1.14.18.1; in Melanosome Membrane
26. Oxygen + 2 L-Dopa => 2 Dopaquinone + 2 Water; enzyme: Tyrosinase (TYR); EC 1.14.18.1; in Cytosol
27. Dopaquinone => Leucodopachrome
28. Leucodopachrome => L-Dopachrome; in Cytosol
29. L-Dopachrome => 5,6-Dihydroxyindole-2-carboxylic acid; enzyme: L-dopachrome tautomerase (DCT); EC 5.3.3.12; in Cytosol
30. Oxygen + 2 5,6-Dihydroxyindole-2-carboxylic acid => Melanin + Water; enzyme: Tyrosinase (TYR); EC 1.14.18.1; in Cytosol
31. Oxygen + L-Dopachrome => 5,6-Dihydroxyindole + Water; enzyme: Tyrosinase (TYR); EC 1.14.18.1; in Cytosol
32. Oxygen + 5,6-Dihydroxyindole => Indole-5,6-quinone + Water; enzyme: Tyrosinase (TYR); EC 1.14.18.1; in Cytosol
33. Indole-5,6-quinone => Melanin; in Cytosol
34. Oxygen + L-Dopa + Tetrahydrobiopterin => 4a-Hydroxytetrahydrobiopterin + Dopamine; enzyme: Aromatic-L-amino-acid decarboxylase (DDC); EC 4.1.1.28; in Cytosol
35. Oxoglutaric acid + L-Tyrosine <=> 4-Hydroxyphenylpyruvic acid + L-Glutamic acid; in Cytosol
36. 4-Hydroxyphenylpyruvic acid => 2-Hydroxy-3-(4-hydroxyphenyl)propenoic acid; enzyme: Macrophage migration inhibitory factor (MIF); in Cytosol
37. 4-Hydroxyphenylpyruvic acid + Oxygen => Carbon dioxide + Homogentisic acid; in Cytosol
38. Oxygen + Homogentisic acid => Maleylacetoacetic acid; enzyme: Homogentisate 1,2-dioxygenase (HGD); EC 1.13.11.5; in Cytosol
39. Maleylacetoacetic acid => 4-Fumarylacetoacetic acid; enzyme: Maleylacetoacetate isomerase (GSTZ1); in Cytosol
40. 4-Fumarylacetoacetic acid + Water => Acetoacetic acid + Fumaric acid; enzyme: Fumarylacetoacetase (FAH); EC 3.7.1.2; in Cytosol
41. L-Aspartic acid + Oxoglutaric acid => Oxalacetic acid + L-Glutamic acid; enzyme: Aspartate aminotransferase, cytoplasmic (GOT1); in Cytosol

Linked pathways:
Thyroid Hormone Synthesis (SMP0000716) via L-Tyrosine; Phenylalanine and Tyrosine Metabolism (SMP0000008) via L-Tyrosine

Proteins:
Amiloride-sensitive amine oxidase [copper-containing] (AOC1, P19801); Phenylethanolamine N-methyltransferase (PNMT, P11086); Amine oxidase [flavin-containing] A (MAOA, P21397); Homogentisate 1,2-dioxygenase (HGD, Q93099); Maleylacetoacetate isomerase (GSTZ1, O43708); 3-hydroxyanthranilate 3,4-dioxygenase (HAAO, P46952); Tyrosinase (TYR, P14679); Macrophage migration inhibitory factor (MIF, P14174); Catechol O-methyltransferase (COMT, P21964); Aspartate aminotransferase, cytoplasmic (GOT1, P17174); Aromatic-L-amino-acid decarboxylase (DDC, P20711); Aldehyde dehydrogenase, dimeric NADP-preferring (ALDH3A1, P30838); Dopamine beta-hydroxylase (DBH, P09172); Fumarylacetoacetase (FAH, P16930); L-dopachrome tautomerase (DCT, P40126); Alcohol dehydrogenase 1A (ADH1A, P07327)

Metabolites:
2-Hydroxy-3-(4-hydroxyphenyl)propenoic acid; 3,4-Dihydroxybenzeneacetic acid; 3,4-Dihydroxymandelaldehyde; 3,4-Dihydroxymandelic acid; 3,4-Dihydroxyphenylacetaldehyde; 3,4-Dihydroxyphenylglycol; 3-Methoxy-4-hydroxyphenylglycolaldehyde; 3-Methoxytyramine; 4-Fumarylacetoacetic acid; 4-Hydroxyphenylpyruvic acid; 4a-Hydroxytetrahydrobiopterin; 5,6-Dihydroxyindole; 5,6-Dihydroxyindole-2-carboxylic acid; Acetoacetic acid; Ammonia; Ascorbic acid; Carbon dioxide; Dehydroascorbic acid; Dopamine; Dopaquinone; Epinephrine; Fumaric acid; Guaiacol; Homogentisic acid; Homovanillic acid; Homovanillin; Hydrogen Ion; Hydrogen peroxide; Indole-5,6-quinone; L-Aspartic acid; L-Dopa; L-Dopachrome; L-Glutamic acid; L-Tyrosine; Leucodopachrome; Maleylacetoacetic acid; Melanin; Metanephrine; Methylamine; NAD; NADH; NADP; NADPH; Norepinephrine; Normetanephrine; Oxalacetic acid; Oxoglutaric acid; Oxygen; Pyrocatechol; S-Adenosylhomocysteine; S-Adenosylmethionine; Tetrahydrobiopterin; Tyramine; Vanillylmandelic acid; Vanylglycol; Water; p-Hydroxyphenylacetic acid

References:
PMID 1519651, PMID 11073718, PMID 7278885, PMID 25635379, PMID 6577005, PMID 21633705, PMID 7678807, PMID 4387001, PMID 16734418, PMID 10652282, PMID 23157446, PMID 22745813, PMID 1973834, PMID 7908801, PMID 7999802, PMID 1974457